Melanoma cells with mutations in the RAS/MAPK signaling pathway are sensitive to combine therapy of leucine deprivation and inhibition of autophagy
Targeting leucine addiction and autophagy in melanoma. Maria T. Diaz-Meco. Pigment Cell Melanoma Res. ;24(4):588-589. PMC3979352, F1

Melanoma cells with mutations in the RAS/MAPK signaling pathway are sensitive to combine therapy of leucine deprivation and inhibition of autophagy. In normal cells, the mTORC1 complex is a sensor of nutrient levels, and nutrient starvation induces its inhibition-activating autophagy, which in turn replenishes nutrient levels. In melanoma cells, however, the hyperactivation of the RAS/MAPK pathway cells keeps mTORC1 active and therefore autophagy is not turned on, which induces apoptosis.

Possible Homo sapiens genes, matched automatically to the figure's text: MAPK8, MAPK3, NRAS, MAPK11, MAPK13, MAPK12, MAPK9, MTOR, MAPK1, RPTOR, MAPK10, MAPK14, BRAF
